Hydrogen sulfide biosynthesis in Yersinia pseudotuberculosis serotype IB (strain PB1/+)

Class: Sulfur metabolism

Sub-pathway: sulfite from sulfate
Step 1 of 3: Sulfate adenylyltransferase subunit 2, gene cysD (YPTS_0799), UniProt B2K572, EC 2.7.7.4
  sulfate + ATP + H(+) = adenosine 5'-phosphosulfate + diphosphate [RHEA:18133]
  Function: With CysN forms the ATP sulfurylase (ATPS) that catalyzes the adenylation of sulfate producing adenosine 5'-phosphosulfate (APS) and diphosphate, the first enzymatic step in sulfur assimilation pathway. APS synthesis involves the formation of a high-energy phosphoric-sulfuric acid anhydride bond driven by GTP hydrolysis by CysN coupled to ATP hydrolysis by CysD.
  Evidence for the pathway: by sequence model
Step 3 of 3: Phosphoadenosine 5'-phosphosulfate reductase, gene cysH (YPTS_0794), UniProt B2K567, EC 1.8.4.8
  [thioredoxin]-disulfide + sulfite + adenosine 3',5'-bisphosphate + 2 H(+) = [thioredoxin]-dithiol + 3'-phosphoadenylyl sulfate [RHEA:11724]
  Location: Cytoplasm
  Evidence for the pathway: by sequence model

Sub-pathway: hydrogen sulfide from sulfite (NADPH route)
Step 1 of 1: Sulfite reductase [NADPH] hemoprotein beta-component, gene cysI (YPTS_0793), UniProt B2K566, EC 1.8.1.2
  hydrogen sulfide + 3 NADP(+) + 3 H2O = sulfite + 3 NADPH + 4 H(+) [RHEA:13801]
  Cofactors: siroheme, [4Fe-4S] cluster
  Function: Component of the sulfite reductase complex that catalyzes the 6-electron reduction of sulfite to sulfide. This is one of several activities required for the biosynthesis of L-cysteine from sulfate.
  Evidence for the pathway: by sequence model
